A drug group

Class:
  Metabolizing enzyme substrate

This drug group is CYP1A1 substrate.
KEGG drug group DG01891

Members:
  Granisetron
  D04370  Granisetron (JAN/USAN/INN)  <US>
  D00677  Granisetron hydrochloride (JAN/USP)  <JP/US>
  D09572  Riociguat (JAN/USAN/INN)  <JP/US>
  D09785  Delamanid (JAN/USAN)  <JP>
  Copanlisib
  D10867  Copanlisib (USAN/INN)
  D10797  Copanlisib hydrochloride (USAN)
  D10798  Copanlisib hydrochloride hydrate (JAN)
  Anagrelide
  D07455  Anagrelide (INN/BAN)
  D02933  Anagrelide hydrochloride (USP)
  D10255  Anagrelide hydrochloride hydrate (JAN)  <JP/US>
  Dantrolene
  D02347  Dantrolene (USAN/INN)
  D02274  Dantrolene sodium (USP); Dantrolene sodium hydrate (JP18)  <JP/US>
  D11406  Risdiplam (JAN/USAN/INN)  <JP/US>
  D04641  Istradefylline (JAN/USAN/INN)  <JP/US>
